Cathepsin D deficiency
KEGG disease H02279
Category: Inherited metabolic disorder, Lysosomal disease

Cathepsin D deficiency underlies congenital neuronal ceroid-lipofuscinosis (NCL). It represents the earliest-onset and the most aggressive form of the NCL, leading to extreme brain atrophy and death soon after birth. Cathepsin D is a lysosomal protein encoded by the CTSD gene. Recently, novel mutations in CTSD with a juvenile onset of NCL have been reported.

[Genes]
* CTSD (cathepsin D)

[Pathways]
* Lysosome (hsa04142)
* Apoptosis (hsa04210)
* Autophagy - animal (hsa04140)
* Sphingolipid signaling pathway (hsa04071)

[Parent group]
* Neuronal ceroid lipofuscinosis
* Progressive myoclonic epilepsy
* Lysosomal storage disease

[Subgroups]
* Congenital neuronal ceroid-lipofuscinosis

[Classification]
* Human diseases in ICD-11 classification > 05 Endocrine, nutritional or metabolic diseases > Metabolic disorders > Inborn errors of metabolism > 5C56  Lysosomal diseases

[Cross-references]
* ICD-11: 5C56.1
* MeSH: C566438
* OMIM: 610127

[References]
* Siintola E et al. Cathepsin D deficiency underlies congenital human neuronal ceroid-lipofuscinosis. Brain 129:1438-45 (2006) doi:10.1093/brain/awl107
* Hersheson J et al. Cathepsin D deficiency causes juvenile-onset ataxia and distinctive muscle pathology. Neurology 83:1873-5 (2014) doi:10.1212/WNL.0000000000000981
